esr2b (ZFIN:ZDB-GENE-030116-1)
GO-CAM causal activity model. Organism: Danio rerio.

Annotated activities:
- esr2b acts causally upstream of or within response to estrogen [direct assay: PMID 25106122]
- esr2b has nuclear estrogen receptor activity [direct assay: PMID 25106122]
- esr2b has nuclear receptor activity [direct assay: PMID 25106122]
- esr2b has steroid hormone binding [direct assay: PMID 12021076]